dihydro-ML-236C carboxylate (cpd38153) in ModelSEED biochemistry

formula C18H29O4, charge -1; SMILES C[C@H]1C=C[C@H]2CCCC[C@@H]2[C@H]1CC[C@@H](O)C[C@@H](O)CC(=O)[O-]; InChIKey SCRFTRABHSKSMO-MDOLAMBHSA-M

ChEBI 142045

Formed in:
- H2O + dihydro-ML-236C-[compactin nonaketide synthase] <=> H+ + dihydro-ML-236C carboxylate + holo-[compactin nonaketide synthase] (rxn54325)
Consumed in:
- O2 + dihydro-ML-236C carboxylate + reduced [NADPH--hemoprotein reductase] <=> 2 H2O + H+ + ML-236C carboxylate + oxidized [NADPH--hemoprotein reductase] (rxn54326)
- O2 + dihydro-ML-236C carboxylate + reduced [NADPH--hemoprotein reductase] <=> H2O + H+ + 3alpha-hydroxy-3,5-dihydro-ML-236C carboxylate + oxidized [NADPH--hemoprotein reductase] (rxn54327)